Text mining of the figure suggests these Homo sapiens genes: ADH5, ADH1C, ADH1A, ADH4, CYP2E1, ADHFE1, ADH6, ADH1B, ADH7, ALDH2

Caption: Induction of oxidative pathway response during alcohol metabolism. Upon exposure to alcohol, the cellular alcohol dehydrogenase enzyme (ADH) is activated in the cytosol, which metabolizes to produce acetaldehyde. During long term exposure or chronic alcohol consumption, an enzyme in the endoplasmic reticulum, cytochrome P450 IIE1 (CYP2E1), becomes activated and alcohol gets metabolized to acetaldehyde. The derived acetaldehyde enters into the mitochondria and is further metabolized into acetate mainly by aldehyde dehydrogenase 2 (ALDH2). Thereby, it results in the formation of reactive oxygen species (ROS), which leads to neurotoxicity and damage.
Paper: Hydrogen sulfide, endoplasmic reticulum stress and alcohol mediated neurotoxicity. Akash K. George, et al. Brain Res Bull. ;130:251-256. PMC5562153, Fig. 2
Pathway figure: Induction of oxidative pathway response during alcohol metabolism
